# MMP8
Organism: Homo sapiens
Identifier: P22894
Protein name: Neutrophil collagenase

Regulation collected from pathway and interaction resources:
1. Signalling regulators without a cited paper, each activates MMP8: EFNB1 [Wang]

Intercellular roles and location: ecm, ecm regulator, extracellular, intracellular, receptor, secreted, secreted enzyme, secreted peptidase